Zinc Acetate
Sus scrofa, Comparative Toxicogenomics Database, MeSH D019345

Interactions in context:
- Zinc Acetate inhibits the reaction [N,N,N',N'-tetrakis(2-pyridylmethyl)ethylenediamine promotes the reaction [Linoleic Acid promotes the reaction [TNF protein results in increased activity of ANXA5 protein]]] (PMID 10617950)
- Zinc Acetate inhibits the reaction [N,N,N',N'-tetrakis(2-pyridylmethyl)ethylenediamine promotes the reaction [TNF protein promotes the reaction [Linoleic Acid results in increased activity of ANXA5 protein]]] (PMID 10617950)
- Zinc Acetate inhibits the reaction [Linoleic Acid results in increased activity of CASP3 protein] (PMID 10617950)
- Zinc Acetate inhibits the reaction [N,N,N',N'-tetrakis(2-pyridylmethyl)ethylenediamine promotes the reaction [Linoleic Acid promotes the reaction [TNF protein results in increased activity of CASP3 protein]]] (PMID 10617950)
- Zinc Acetate inhibits the reaction [N,N,N',N'-tetrakis(2-pyridylmethyl)ethylenediamine promotes the reaction [Linoleic Acid results in increased activity of CASP3 protein]] (PMID 10617950)
- Zinc Acetate inhibits the reaction [N,N,N',N'-tetrakis(2-pyridylmethyl)ethylenediamine promotes the reaction [TNF protein results in increased activity of CASP3 protein]] (PMID 10617950)
- Zinc Acetate promotes the reaction [N,N,N',N'-tetrakis(2-pyridylmethyl)ethylenediamine promotes the reaction [TNF protein promotes the reaction [Linoleic Acid results in increased activity of CASP3 protein]]] (PMID 10617950)
- Zinc Acetate inhibits the reaction [N,N,N',N'-tetrakis(2-pyridylmethyl)ethylenediamine results in decreased expression of PPARA mRNA] (PMID 18845708)
- Zinc Acetate inhibits the reaction [N,N,N',N'-tetrakis(2-pyridylmethyl)ethylenediamine results in increased expression of PTGS2 mRNA] (PMID 18845708)
- Zinc Acetate inhibits the reaction [N,N,N',N'-tetrakis(2-pyridylmethyl)ethylenediamine results in increased expression of SELE mRNA] (PMID 18845708)
